N-alpha-acetyltransferase, 35 NatC auxiliary subunit (MAK10, YEL053C, UniProt Q02197)

Organism: Saccharomyces cerevisiae S288C
Location: Cytoplasm
General function: Involved in protein binding
Specific function: Component of the NatC N-terminal acetyltransferase, which catalyzes acetylation of the N-terminus Met of L-A virus Gag protein. MAK10 has a role in the propagation of L-A and M viruses, perhaps in the viral assembly. It is apparently directly needed for optimum respiration